COL8A1
Organism: Homo sapiens

Complexes listed under this subunit:
- Collagen type VIII trimer variant 2: COL8A1 [ComplexPortal; PMID 17876790, 14755292, 1916105]